A mathematical model (Homo sapiens; Mycobacterium tuberculosis variant bovis BCG)

Compartments: Bladder (size 1) BTO:0000123

Species
- BCG: initial 0
- Effector_cells: initial 0.05; CL:0000911; NCIT:C28241
- Tumor_infected_cells: initial 0; CL:0001063; BTO:0000152; BTO:0000362
- Tumor_uninfected_cells: initial 0.55; BTO:0000362; CL:0001063; EFO:0001460

Reactions
1. BCG_production: (nothing) => BCG
   rate = Bladder * Constant_flux__irreversible(b)
2. Effector_cell_activation/recruitment: (nothing) => Effector_cells
   modifiers: BCG (raises the rate), Tumor_infected_cells (raises the rate)
   rate = Bladder * Rate_Law_for_Effector_cell_activation_recruitment(Effector_cells, p4, BCG, alpha, Tumor_infected_cells)
   GO:0042110, GO:0072678
3. Effector_cell_inactivation/death: Effector_cells => (nothing)
   modifier: Tumor_infected_cells (raises the rate)
   rate = Bladder * Rate_Law_for_Effector_cell_inactivation_death(Effector_cells, mu, p5, Tumor_infected_cells)
   NCIT:C175900, GO:0008219
4. Tumor_growth: (nothing) => Tumor_uninfected_cells
   rate = Bladder * Rate_Law_for_Tumor_growth(Tumor_uninfected_cells, r, beta)
   GO:0008283
5. Tumor_infection: Tumor_uninfected_cells + BCG => Tumor_infected_cells
   rate = Bladder * p2 * Tumor_uninfected_cells * BCG
   EFO:0009429
6. Infected_tumor_cell_death: Tumor_infected_cells => (nothing)
   modifier: Effector_cells (raises the rate)
   rate = Bladder * Rate_Law_for_Infected_tumor_cell_death(p3, Effector_cells, Tumor_infected_cells)
   GO:0001906, GO:0008219
7. BCG_killing: BCG => (nothing)
   modifier: Effector_cells (raises the rate)
   rate = Bladder * Rate_Law_for_BCG_killing(BCG, p1, Effector_cells)
   GO:0042742, GO:0008219

Rules and equations
- mu = mu2 / mu1

Functions
- Constant_flux__irreversible(v) = v
- Rate_Law_for_BCG_killing(B, p_1, E) = B * p_1 * E + B
- Rate_Law_for_Effector_cell_activation_recruitment(E, p4, B, alpha, T_i) = E * p4 * B + alpha * T_i
- Rate_Law_for_Infected_tumor_cell_death(p3, E, T_i) = p3 * E * T_i
- Rate_Law_for_Tumor_growth(T_u, r, beta) = T_u * r * (1 - beta * T_u)
- Rate_Law_for_Effector_cell_inactivation_death(E, mu, p5, T_i) = E * mu + E * p5 * T_i

Parameters
mu1 = 1; mu2 = 0.41; p1 = 1.25; p2 = 0.285; p3 = 1.1; p4 = 0.085; p5 = 0.003; alpha = 0.52; beta = 0.0155; r = 0.12; b = 1.9

This is Bunimovich-Mendrazitsky2007 - Mathematical model of BCG immunotherapy (BioModels BIOMD0000001034).

Organism: Homo sapiens; Mycobacterium tuberculosis variant bovis BCG
Publication: PMID 17457655
Annotated as: NCIT:C15438, EFO:0011041, GO:0002837, DOID:11054

This ordinary differential equation model, simulating the tumor-immune interactions involved in BCG immunotherapy to treat superficial bladder cancer, is described by the publication: Bunimovich-Mendrazitsky, S., Shochat, E., Stone, L. "Mathematical Model of BCG Immunotherapy in Superficial Bladder Cancer". Bull. Math. Biol. 69, 1847–1870 (2007). DOI: 10.1007/s11538-007-9195-z
Comment: This model is based on the system of ODEs given in Equation 4 of the publication manuscript. Reproduction of Figure 4 was achieved by setting p4 = 0.085.
Abstract: Immunotherapy with Bacillus Calmette-Guérin (BCG)-an attenuated strain of Mycobacterium bovis (M. bovis) used for anti tuberculosis immunization-is a clinically established procedure for the treatment of superficial bladder cancer. However, the mode of action has not yet been fully elucidated, despite much extensive biological experience. The purpose of this paper is to develop a first mathematical model that describes tumor-immune interactions in the bladder as a result of BCG therapy. A mathematical analysis of the ODE model identifies multiple equilibrium points, their stability properties, and bifurcation points. Intriguing regimes of bistability are identified in which treatment has potential to result in a tumor-free equilibrium or a full-blown tumor depending only on initial conditions. Attention is given to estimating parameters and validating the model using published data taken from in vitro, mouse and human studies. The model makes clear that intensity of immunotherapy must be kept in limited bounds. While small treatment levels may fail to clear the tumor, a treatment that is too large can lead to an over-stimulated immune system having dangerous side effects for the patient.